Pathway: triacylglycerol biosynthesis
Organism: Dictyostelium discoideum (Social amoeba)

Class: Glycerolipid metabolism

Member: Diacylglycerol O-acyltransferase 2, gene dgat2, UniProt Q54GC1, EC 2.3.1.20, 2.3.1.76
  an acyl-CoA + a 1,2-diacyl-sn-glycerol => a triacyl-sn-glycerol + CoA [RHEA:10868]
  all-trans-retinol + an acyl-CoA => an all-trans-retinyl ester + CoA [RHEA:11488]
  2-(9Z-octadecenoyl)-glycerol + (9Z)-octadecenoyl-CoA => 1,2-di-(9Z-octadecenoyl)-sn-glycerol + CoA [RHEA:37911]
  1,2-di-(9Z-octadecenoyl)-sn-glycerol + (9Z)-octadecenoyl-CoA => 1,2,3-tri-(9Z-octadecenoyl)-glycerol + CoA [RHEA:38219]
  all-trans-retinol + hexadecanoyl-CoA => all-trans-retinyl hexadecanoate + CoA [RHEA:38175]
  1-O-(9Z-octadecenyl)-glycerol + (9Z)-octadecenoyl-CoA => 1-O-(9Z-octadecyl)-3-(9Z-octadecenoyl)-glycerol + CoA [RHEA:55340]
  1-(9Z-octadecenoyl)-glycerol + (9Z)-octadecenoyl-CoA => 1,2-di-(9Z-octadecenoyl)-glycerol + CoA [RHEA:37915]
  1,2-di-(9Z-octadecenoyl)-sn-glycerol + hexadecanoyl-CoA => 1,2-di-(9Z)-octadecenoyl-3-hexadecanoyl-sn-glycerol + CoA [RHEA:38163]
  1,3-di-(9Z-octadecenoyl)-glycerol + (9Z)-octadecenoyl-CoA => 1,2,3-tri-(9Z-octadecenoyl)-glycerol + CoA [RHEA:38435]
  2,3-di-(9Z)-octadecenoyl-sn-glycerol + (9Z)-octadecenoyl-CoA => 1,2,3-tri-(9Z-octadecenoyl)-glycerol + CoA [RHEA:38439]
  2-(9Z-octadecenoyl)-glycerol + hexadecanoyl-CoA => 1-hexadecanoyl-2-(9Z-octadecenoyl)-sn-glycerol + CoA [RHEA:38071]
  Location: Endoplasmic reticulum membrane; Multi-pass membrane protein
